Recon 2: Limonene and pinene degradation
Organism: Homo sapiens
9 reactions and 15 genes.

- Water + cis-2-Methyl-5-isopropylhexa-2,5-dienoyl-CoA ⇌ 3-Hydroxy-2,6-dimethyl-5-methylene-heptanoyl-CoA in the mitochondrion. cis-2-Methyl-5-isopropylhexa-2,5-dienoyl-CoA hydro-lyase (m) (EC 4.2.1.17), encoded by (HADHA) and (HADHB) or (AUH).
- Water + trans-2-Methyl-5-isopropylhexa-2,5-dienoyl-CoA ⇌ 3-Hydroxy-2,6-dimethyl-5-methylene-heptanoyl-CoA in the mitochondrion. trans-2-Methyl-5-isopropylhexa-2,5-dienoyl-CoA hydro-lyase (m) (EC 4.2.1.17), encoded by (AUH) or (HADHA) and (HADHB).
- Water + cis-2-Methyl-5-isopropylhexa-2,5-dienoyl-CoA ⇌ 3-Hydroxy-2,6-dimethyl-5-methylene-heptanoyl-CoA in the peroxisome. cis-2-Methyl-5-isopropylhexa-2,5-dienoyl-CoA hydro-lyase (x) (EC 4.2.1.17), encoded by (ECH1) or (EHHADH).
- Water + trans-2-Methyl-5-isopropylhexa-2,5-dienoyl-CoA ⇌ 3-Hydroxy-2,6-dimethyl-5-methylene-heptanoyl-CoA in the peroxisome. trans-2-Methyl-5-isopropylhexa-2,5-dienoyl-CoA hydro-lyase (x) (EC 4.2.1.17), encoded by (ECH1) or (EHHADH).
- O2 + proton + Nicotinamide adenine dinucleotide phosphate - reduced + limonene → Water + Nicotinamide adenine dinucleotide phosphate + (-)-trans-carveol in the cytosol. cytochrome P450 2C9 (EC 1.14.14.1), encoded by (CYP2C9) or (CYP2C19). PMID 11950794, 11996015. assumed to take place on outer membrane NJ
- O2 + proton + Nicotinamide adenine dinucleotide phosphate - reduced + limonene → Water + Nicotinamide adenine dinucleotide phosphate + perillyl alcohol in the cytosol. cytochrome P450 2C9 (EC 1.14.14.1), encoded by (CYP2C9) or (CYP2C19). PMID 11950794, 11996015. assumed to take place on outer membrane NJ
- O2 + proton + Nicotinamide adenine dinucleotide phosphate - reduced + (+)-alpha-pinene → Water + Nicotinamide adenine dinucleotide phosphate + alpha-pinene oxide in the cytosol. cytochrome P450 2C9 (EC 1.14.14.1), encoded by (CYP2C9) or (CYP2C19). PMID 11950794, 11996015. assumed to take place on outer membrane NJ
- Water + Nicotinamide adenine dinucleotide + perillyl aldehyde → 2 proton + Nicotinamide adenine dinucleotide - reduced + Perillic acid in the cytosol. Perillyl aldehyde:NAD+ oxidoreductase (EC 1.2.1.36), encoded by (ALDH1A2) or (ALDH7A1) or (ALDH1A1) or (ALDH3A2) or (ALDH1A2) or (ALDH9A1) or (ALDH1A2).
- Water + Nicotinamide adenine dinucleotide + perillyl aldehyde → 2 proton + Nicotinamide adenine dinucleotide - reduced + Perillic acid in the mitochondrion. Perillyl aldehyde:NAD+ oxidoreductase (m) (EC 1.5.1.12), encoded by (ALDH4A1) or (ALDH2) or (ALDH4A1) or (ALDH1B1).